Pathway figure: Cosmic radiation damages Immune cell DNA, cellular structures and mitochondria
Paper: Astroimmunology: the effects of spaceflight and its associated stressors on the immune system. Daniel A. Winer, et al. Nat Rev Immunol. 2026 Mar;26(3). PMC12903758, F3
Automatic matches of the figure's words to Homo sapiens gene names (unchecked): NLRP3, ATM, STAT3, ATR

Caption: Cosmic radiation is composed of protons, alpha particles, and high atomic number and energy ions. These high energy particles can generate reactive oxygen species (ROS) by radiolysis of water inside immune cells. ROS activates an ERK/MKP-1 pathway, leading to increased Caspase-3 level, and apoptosis in immune cells, with this pathway particularly studied in B cell lines. Radiation also directly damages mtDNA, impairing mitochondrial function, and leading to the production of additional ROS. Excess ROS from across sources further harms cellular structures (e.g.: through lipid peroxidation) and activates NF-κB-mediated inflammation and induce cytokine expression. Radiation induced ROS potentially may signal inflammasomes (e.g. NLRP3) within immune cells, further bolstering production of cytokines like IL-1β. DNA damage, including base mismatch, single-stranded and double-stranded breaks engages DNA repair machinery, sensed through factors like ATM, PARP-1 or NEMO, also can upregulate pro-inflammatory pathways via activation of NF-κB. DNA damage also activates p53, which likely contributes to a mitochondria/Capsase-3 dependent apoptosis pathway. A combination of p53 and NF-κB induction could also potentiate cell senescence and a senescence associated secretory phenotype (not shown). Antioxidants mitigate these ROS-driven damages, offering potential protection against radiation-induced apoptosis. Black arrows represent pathways found in PBMCs (proposed or observed), and blue arrows denote pathways specifically tested in B cell lines only. mtDNA, mitochondrial DNA; NLRP3, NOD-, LRR- and pyrin domain-containing protein 3; ATM, Ataxia telangiectasia mutated; PARP1, Poly (ADP-ribose) polymerase-1; NEMO, NF-κB Essential Modifier
